Regulon: RbkR regulon
Organism: Methanosarcina barkeri str. fusaro
Source: RegPrecise 3
Regulator type: Transcription factor
Size: 2 genes in 1 operons
Method: comparative genomics reconstruction; positions are relative to the first gene's start codon
Biological process: Riboflavin biosynthesis
Effector: Flavin mononucleotide
Regulator family: [Other]
Regulator locus tag: Mbar_A1523
Regulog: RbkR - Methanosarcinales

Regulated operons:
Operon rbkR-ribB
  Sites: CATCTCAGAATTGAGATG at -46 (score 5.7); CATCTCAAAATTAAGATA at -28 (score 5.5)
  rbkR (Mbar_A1523): DNA-binding HTH domain in riboflavin kinase / CTP-dependent archaeal riboflavin kinase
  ribB (Mbar_A1524): 3,4-dihydroxy-2-butanone 4-phosphate synthase
